FUT3 (3-galactosyl-N-acetylglucosaminide 4-alpha-L-fucosyltransferase FUT3, P21217), Homo sapiens

Lipid metabolism enzyme curated in SwissLipids (SLP:000001370). Curated reactions: 4.

1. GDP-beta-L-fucose + alpha-N-acetylneuraminosyl-(2->3)-beta-D-galactosyl-(1->3)-N-acetyl-beta-D-glucosaminyl-(1->3)-beta-D-galactosyl-(1->4)-beta-D-glucosyl-(11')-N-acyl-sphing-4-enine => alpha-N-acetylneuraminosyl-(2->3)-beta-D-galactosyl-(1->3)-alpha-L-fucosyl-(1->4)-[N-acetyl-beta-D-glucosaminyl-(1->3)]-beta-D-galactosyl-(1->4)-beta-D-glucosyl-(11')-N-acyl-sphing-4-enine + H+ + GDP (RHEA:47889)
2. alpha-N-acetylneuraminosyl-(2->3)-beta-D-galactosyl-(1->3)-[alpha-N-acetylneuraminosyl-(2->6)]-N-acetyl-beta-D-glucosaminyl-(1->3)-beta-D-galactosyl-(1->4)-beta-D-glucosyl-(11')-N-acyl-sphing-4-enine + GDP-beta-L-fucose => GDP + alpha-N-acetylneuraminosyl-(2->3)-beta-D-galactosyl-(1->3)-alpha-L-fucosyl-(1->4)-[alpha-N-acetylneuraminosyl-(2->6)-N-acetyl-beta-D-glucosaminyl-(1->3)]-beta-D-galactosyl-(1->4)-beta-D-glucosyl-(11')-N-acyl-sphing-4-enine + H+ (RHEA:47893)
3. beta-D-galactosyl-(1->3)-N-acetyl-beta-D-glucosaminyl-(1->3)-beta-D-galactosyl-(1->4)-beta-D-glucosyl-(11)-ceramide + GDP-beta-L-fucose => beta-D-galactosyl-(1->3)-[alpha-L-fucosyl-(1->4)]-N-acetyl-beta-D-glucosaminyl-(1->3)-beta-D-galactosyl-(1->4)-beta-D-glucosyl-(11')-N-acylsphing-4-enine + H+ + GDP (RHEA:48329)
4. GDP-beta-L-fucose + beta-D-galactosyl-(1->3)-N-acetyl-beta-D-glucosaminyl-(1->3)-beta-D-galactosyl-(1->4)-beta-D-glucosyl-(11')-ceramide => GDP + H+ + beta-D-galactosyl-(1->3)-[alpha-L-fucosyl-(1->4)]-N-acetyl-beta-D-glucosaminyl-(1->3)-beta-D-galactosyl-(1->4)-beta-D-glucosyl-(11')-ceramide (RHEA:48825)